Organism: Homo sapiens
Source: DisGeNet, disease

Members (15):
- COX15, MT-ATP6, MT-ND3, MT-ND5, NARS2, NDUFA10, NDUFA9, NDUFAF5, NDUFS4, NDUFS8, NDUFV1, POLG, SCO2, SDHA, SURF1

Category: Necrotizing encephalopathy, infantile subacute, of Leigh